Townes-Brocks syndrome
KEGG disease H00573
Category: Congenital malformation

Townes-Brocks syndrome (TBS) is an autosomal dominant disorder. Characteristic features of the disease include external ear anomalies called microtia, hearing loss, hand anomalies like preaxial polydactyly/triphalangeal thumbs, imperforate anus and renal malformations.

Genes:
  (TBS1) SALL1 (spalt like transcription factor 1)
  (TBS2) DACT1 (dishevelled binding antagonist of beta catenin 1)

Classification:
  Human diseases in ICD-11 classification > 20 Developmental anomalies > Multiple developmental anomalies or syndromes > LD2F  Syndromes with multiple structural anomalies, without predominant body system involvement

Cross-references:
  ICD-11: LD2F.1Y
  MeSH: C536974
  OMIM: 107480 617466

References:
  Powell CM and Michaelis RC. Townes-Brocks syndrome. J Med Genet 36:89-93 (1999) doi:10.1136/jmg.36.2.89
  Keegan CE et al. Townes-Brocks syndrome versus expanded spectrum hemifacial microsomia: review of eight patients and further evidence of a "hot spot" for mutation in the SALL1 gene. Genet Med 3:310-3 (2001) PMID:11478532 [SALL1]
  Webb BD et al. Heterozygous Pathogenic Variant in DACT1 Causes an Autosomal-Dominant Syndrome with Features Overlapping Townes-Brocks Syndrome. Hum Mutat 38:373-377 (2017) PMID:28054444 [DACT1]
